Regulon: Fnr regulon
Species: Shewanella putrefaciens CN-32
Database: RegPrecise 3
Biological process: Anaerobic metabolism
Effector: Oxygen
Regulator family: CRP
Regulator locus tag: Sputcn32_1951
Regulog: Fnr - Shewanellaceae
Regulator type: Transcription factor
Size: 82 genes in 28 operons
Method: comparative genomics reconstruction; positions are relative to the first gene's start codon

Regulated operons:
- Sama_0549. Site: TTGATCAGGATCAG at -75 (score 4.2). Genes: Sama_0549 (Sputcn32_0777): Conserved hypothetical protein.
- ydhD. Site: GTGATGTGAATCAT at -152 (score 4.5). Genes: ydhD (Sputcn32_1688): Glutaredoxin-related protein.
- cyaB. Site: TTGATCCAGATCAC at -97 (score 4.6). Genes: cyaB (Sputcn32_1140): Adenylate cyclase (EC 4.6.1.1).
- cydA-cydB-ybgT. Site: TTGATTTGAATCAA at -339 (score 4.9). Genes: cydA (Sputcn32_2641): Cytochrome d ubiquinol oxidase, subunit I (EC 1.10.3.-); cydB (Sputcn32_2640): Cytochrome d ubiquinol oxidase, subunit II (EC 1.10.3.-); ybgT (Sputcn32_2639): Cyd operon protein YbgT.
- hupE. Site: GTGATTAGGATCAA at -97 (score 4.3). Genes: hupE (Sputcn32_3578): Predicted metal transporter.
- aer. Site: GTGAGCTTAATCAA at -32 (score 4.2). Genes: aer (Sputcn32_2726): Aerotaxis sensor receptor protein.
- fdhX2-fdhA2-fdhB2-fdhC2. Site: CTGTTCTAGATCAA at -184 (score 4.3). Genes: fdhX2 (Sputcn32_0334): Formate dehydrogenase, subunit or accessory protein; fdhA2 (Sputcn32_0333): Formate dehydrogenase, major subunit (EC 1.2.1.2); fdhB2 (Sputcn32_0332): Formate dehydrogenase, iron-sulfur subunit (EC 1.2.1.2); fdhC2 (Sputcn32_0331): Formate dehydrogenase, gamma subunit (EC 1.2.1.2).
- frdC2-frdC1-frdA-frdB. Site: GTGAGGTAGCTCAC at -108 (score 3.8). Genes: frdC2 (Sputcn32_3441): Fumarate reductase, cytochrome b subunit; frdC1 (Sputcn32_3440): Fumarate reductase, cytochrome b subunit; frdA (Sputcn32_3439): Fumarate reductase, flavoprotein subunit; frdB (Sputcn32_3438): Fumarate reductase, iron-sulfur protein (EC 1.3.99.1).
- ccoN-ccoO-ccoQ-ccoP-ccoH-ccoI-ccoS-ccoX-fnr. Sites: TTGATCTAGATCAA at -210 (score 5.6); TTGACATTGCTCAA at -167 (score 3.9). Genes: ccoN (Sputcn32_1959): Cytochrome c oxidase, cbb3-type, subunit CcoN (EC 1.9.3.1); ccoO (Sputcn32_1958): Cytochrome c oxidase, cbb3-type, subunit CcoO (EC 1.9.3.1); ccoQ (Sputcn32_1957): Cytochrome c oxidase, cbb3-type, subunit CcoQ (EC 1.9.3.1); ccoP (Sputcn32_1956): Cytochrome c oxidase, cbb3-type, subunit CcoP (EC 1.9.3.1); ccoH (Sputcn32_1955): Cytochrome c oxidase, cbb3-type, biogenesis protein CcoH; ccoI (Sputcn32_1954): Cytochrome c oxidase, maturation protein CcoI; Copper-translocating P-type ATPase (EC 3.6.3.4); ccoS (Sputcn32_1953): Cytochrome c oxidase, maturation protein CcoS, involved in heme b insertion; ccoX (Sputcn32_1952): Cytochrome c oxidase, cbb3-type, predicted component; fnr (Sputcn32_1951): Anaerobic metabolism transcriptional regulator Fnr, Fnr family.
- napE2-napD2-napA2-napB2-napC2. Site: ATGATCTGGATCAA at -172 (score 5.4). Genes: napE2 (Sputcn32_1901): Periplasmic nitrate reductase component NapE; napD2 (Sputcn32_1902): Periplasmic nitrate reductase component NapD; napA2 (Sputcn32_1903): Periplasmic nitrate reductase precursor (EC 1.7.99.4); napB2 (Sputcn32_1904): Nitrate reductase cytochrome c550-type subunit; napC2 (Sputcn32_1905): Cytochrome c-type protein NapC.
- nrfA. Site: TTGATCTGGCGCAA at -122 (score 4.9). Genes: nrfA (Sputcn32_0685): Nitrite reductase, cytochrome c(552) (EC 1.7.2.2).
- uspE. Site: TTGATCTAGAACAA at -72 (score 4.9). Genes: uspE (Sputcn32_1950): Universal stress protein E.
- gltP. Site: GTGATATAGATCAT at -131 (score 4.7). Genes: gltP (Sputcn32_0863): Sodium/glutamate symport protein.
- ompW. Site: TTGATTTAGATCAA at -103 (score 5.3). Genes: ompW (Sputcn32_1392): Outer membrane protein W precursor.
- narQ-narP. Site: TTGCGCCAGATCAA at -133 (score 4.5). Genes: narQ (Sputcn32_0684): Nitrate/nitrite sensor protein NarQ (EC 2.7.3.-); narP (Sputcn32_0683): Nitrate/nitrite response regulator protein NarP, LuxR family.
- etfD. Site: TTGGCCTAGATCAA at -198 (score 4.2). Genes: etfD (Sputcn32_0388): Electron transfer flavoprotein-ubiquinone oxidoreductase (EC 1.5.5.1).
- coxB-coxA-coxZ-coxC. Site: GTGATCTTGATCAA at -305 (score 4.9). Genes: coxB (Sputcn32_3782): Cytochrome c oxidase, polypeptide II (EC 1.9.3.1); coxA (Sputcn32_3783): Cytochrome c oxidase, polypeptide I (EC 1.9.3.1); coxZ (Sputcn32_3784): Cytochrome c oxidase biogenesis protein, predicted copper delivery; coxC (Sputcn32_3785): Cytochrome c oxidase, polypeptide III (EC 1.9.3.1).
- fdhD-SO4502. Site: TTGAAGTAGATCAT at -183 (score 4.8). Genes: fdhD (Sputcn32_0343): Formate dehydrogenase chain D (EC 1.2.1.2); SO4502 (Sputcn32_0344): Conserved hupothetical protein.
- bfr2-bfr1. Site: TTGATTTAGATCAA at -44 (score 5.3). Genes: bfr2 (Sputcn32_0948): Bacterioferritin; bfr1 (Sputcn32_0949): Bacterioferritin.
- nrfX-nrfB-nrfC-nrfD. Site: GTGATGCTGGTCAA at -95 (score 3.8). Genes: nrfX (Sputcn32_0312): Nitrite reductase, predicted component; nrfB (Sputcn32_0313): Nitrite reductase, subunit B; nrfC (Sputcn32_0314): Nitrite reductase, 4Fe-4S ferredoxin subunit; nrfD (Sputcn32_0315): Nitrite reductase, cytochrome c subunit.
- napD-napA-napG-napH-napB. Site: TTGATCCCGATCGA at -143 (score 4.2). Genes: napD (Sputcn32_3147): Periplasmic nitrate reductase component NapD; napA (Sputcn32_3148): Periplasmic nitrate reductase precursor (EC 1.7.99.4); napG (Sputcn32_3149): Periplasmic nitrate reductase, ferredoxin-type protein NapG; napH (Sputcn32_3150): Polyferredoxin NapH (periplasmic nitrate reductase); napB (Sputcn32_3151): Nitrate reductase cytochrome c550-type subunit.
- lldP-dld. Site: ATGATCTAGATCAT at -175 (score 5.3). Genes: lldP (Sputcn32_1272): L-lactate permease; dld (Sputcn32_1271): Predicted lactate dehydrogenase, Fe-S protein, FAD/FMN-containing.
- hyaA-hyaB-hyaC-hyaD-hyaE-hyaF. Site: TTGATATACATCAA at -103 (score 4.9). Genes: hyaA (Sputcn32_2088): Ni/Fe-hydrogenase, small chain precursor (EC 1.12.5.1); hyaB (Sputcn32_2089): Ni/Fe-hydrogenase, large chain (EC 1.12.5.1); hyaC (Sputcn32_2090): Ni/Fe hydrogenase, cytochrome b subunit (EC 1.12.5.1); hyaD (Sputcn32_2091): Ni/Fe hydrogenase, maturation protease (EC 1.12.5.1); hyaE (Sputcn32_2092): Ni/Fe hydrogenase, predicted component (EC 1.12.5.1); hyaF (Sputcn32_2093): Ni/Fe hydrogenase, metallocenter assembly protein (EC 1.12.5.1).
- nrdD-nrdG. Sites: ATGACTTAGGTCAA at -203 (score 3.9); ATGATCTGGATCAT at -121 (score 5.2). Genes: nrdD (Sputcn32_1540): Ribonucleotide reductase of class III (anaerobic), large subunit (EC 1.17.4.2); nrdG (Sputcn32_1541): Ribonucleotide reductase of class III (anaerobic), activating protein (EC 1.97.1.4).
- feoA-feoB. Site: TTGATCTAGGTAAA at -89 (score 4.3). Genes: feoA (Sputcn32_1480): Ferrous iron transport protein A; feoB (Sputcn32_1481): Ferrous iron transport protein B.
- SO0579. Site: TTGATATAAGTCAA at -152 (score 4.3). Genes: SO0579 (Sputcn32_3298): Predicted serine/threonine protein kinase.
- moaA-moaC-moaD-moaE-modA-modB-modC. Site: TTGATCTAGGCCAA at -152 (score 4.5). Genes: moaA (Sputcn32_0389): Molybdenum cofactor biosynthesis protein MoaA; moaC (Sputcn32_0390): Molybdenum cofactor biosynthesis protein MoaC; moaD (Sputcn32_0391): Molybdenum cofactor biosynthesis protein D; moaE (Sputcn32_0392): Molybdenum cofactor biosynthesis protein MoaE; modA (Sputcn32_0393): Molybdenum ABC transporter, substrate-binding protein (TC 3.A.1.8.1); modB (Sputcn32_0394): Molybdenum ABC transporter, permease protein (TC 3.A.1.8.1); modC (Sputcn32_0395): Molybdenum ABC transporter, ATP-binding protein (TC 3.A.1.8.1).
- SO4504-SO4505-SO4506-SO4507-fdhX-fdhA1-fdhB1-fdhC1. Sites: GTGATCTATCGCAA at -230 (score 4.1); ATGATCTACTTCAA at -136 (score 4.5). Genes: SO4504 (Sputcn32_0342): Conserved hypothetical protein; SO4505 (Sputcn32_0341): Predicted formate dehydrogenase associated protein; SO4506 (Sputcn32_0340): Predicted iron-sulfur cluster-binding protein; SO4507 (Sputcn32_0339): Predicted formate dehydrogenase-specific chaperone; fdhX (Sputcn32_0338): Formate dehydrogenase subunit or accessory protein; fdhA1 (Sputcn32_0337): Formate dehydrogenase, major subunit (EC 1.2.1.2); fdhB1 (Sputcn32_0336): Formate dehydrogenase, iron-sulfur subunit (EC 1.2.1.2); fdhC1 (Sputcn32_0335): Formate dehydrogenase, gamma subunit.
